Enzyme: tRNA1Val (adenine37-N6)-methyltransferase
EC 2.1.1.223
Class: Transferases > Transferring one-carbon groups > Methyltransferases
Systematic name: S-adenosyl-L-methionine:tRNA1Val (adenine37-N6)-methyltransferase
Also called: YfiC

[Reaction]
- S-adenosyl-L-methionine + adenine37 in tRNA1Val = S-adenosyl-L-homocysteine + N6-methyladenine37 in tRNA1Val

[Substrates]
- S-adenosyl-L-methionine; adenine37 in tRNA1Val

[Products]
- S-adenosyl-L-homocysteine; N6-methyladenine37 in tRNA1Val

[Comment]
- The enzyme specifically methylates adenine37 in tRNA1Val (anticodon cmo5UAC).

[Orthologs]
- tRNA1Val (adenine37-N6)-methyltransferase (yfiC, trmX, K15460): E. coli yfiC

[History]
- EC 2.1.1.223 created 2011

[References]
- Golovina AY et al. The yfiC gene of E. coli encodes an adenine-N6 methyltransferase that specifically modifies A37 of tRNA1Val(cmo5UAC). RNA 15:1134-41 (2009) PMID:19383770
